Bhalla2004_MAPK_network_2003 (BioModels MODEL9081220742) (part 4 of 4)

Publication: PMID 15298883

140. PKA_minus_active_slash_PKA_minus_phosph_minus_GEF_1: Ras_slash_inact_minus_GEF [geometry] + PKA_minus_active [geometry] <=> PKA_minus_active_slash_PKA_minus_phosph_minus_GEF_slash_PKA_minus_phosph_minus_GEF_cplx [geometry]
   rate = k1 * Ras_slash_inact_minus_GEF * PKA_minus_active - k2 * PKA_minus_active_slash_PKA_minus_phosph_minus_GEF_slash_PKA_minus_phosph_minus_GEF_cplx
   with k1 = 6e-12 litre^2 10^-6 mole^-1 second^-1, k2 = 3.6e-11 litre second^-1
   This pathway inhibits Ras when cAMP is elevated. See: Hordijk et al JBC 269:5 3534-3538 1994 Burgering et al EMBO J 12:11 4211-4220 1993 The rates are the same as used in PKA-phosph-I1
141. PKA_minus_active_slash_PKA_minus_phosph_minus_GEF_2: PKA_minus_active_slash_PKA_minus_phosph_minus_GEF_slash_PKA_minus_phosph_minus_GEF_cplx [geometry] => Ras_slash_inact_minus_GEF_star_ [geometry] + PKA_minus_active [geometry]
   rate = k3 * PKA_minus_active_slash_PKA_minus_phosph_minus_GEF_slash_PKA_minus_phosph_minus_GEF_cplx
   with k3 = 9e-12 litre second^-1
142. PKA_minus_active_slash_PKA_minus_phosph_minus_I1_1: PP1_slash_I1 [geometry] + PKA_minus_active [geometry] <=> PKA_minus_active_slash_PKA_minus_phosph_minus_I1_slash_PKA_minus_phosph_minus_I1_cplx [geometry]
   rate = k1 * PP1_slash_I1 * PKA_minus_active - k2 * PKA_minus_active_slash_PKA_minus_phosph_minus_I1_slash_PKA_minus_phosph_minus_I1_cplx
   with k1 = 6e-12 litre^2 10^-6 mole^-1 second^-1, k2 = 3.6e-11 litre second^-1
   #s from Bramson et al CRC crit rev Biochem 15:2 93-124. They have a huge list of peptide substrates and I have chosen high-ish rates. These consts give too much PKA activity, so lower Vmax 1/3. Now, k1 = 3e-5, k2 = 36, k3 = 9 (still pretty fast). Also lower Km 1/3 so k1 = 1e-5 Cohen et al FEBS Lett 76:182-86 1977 say rate =30% PKA act on phosphokinase beta.
143. PKA_minus_active_slash_PKA_minus_phosph_minus_I1_2: PKA_minus_active_slash_PKA_minus_phosph_minus_I1_slash_PKA_minus_phosph_minus_I1_cplx [geometry] => PP1_slash_I1_star_ [geometry] + PKA_minus_active [geometry]
   rate = k3 * PKA_minus_active_slash_PKA_minus_phosph_minus_I1_slash_PKA_minus_phosph_minus_I1_cplx
   with k3 = 9e-12 litre second^-1
144. PKA_minus_active_slash_phosph_minus_PDE_1: AC_slash_cAMP_minus_PDE [geometry] + PKA_minus_active [geometry] <=> PKA_minus_active_slash_phosph_minus_PDE_slash_phosph_minus_PDE_cplx [geometry]
   rate = k1 * AC_slash_cAMP_minus_PDE * PKA_minus_active - k2 * PKA_minus_active_slash_phosph_minus_PDE_slash_phosph_minus_PDE_cplx
   with k1 = 6e-12 litre^2 10^-6 mole^-1 second^-1, k2 = 3.6e-11 litre second^-1
   Same rates as PKA-phosph-I1
145. PKA_minus_active_slash_phosph_minus_PDE_2: PKA_minus_active_slash_phosph_minus_PDE_slash_phosph_minus_PDE_cplx [geometry] => AC_slash_cAMP_minus_PDE_star_ [geometry] + PKA_minus_active [geometry]
   rate = k3 * PKA_minus_active_slash_phosph_minus_PDE_slash_phosph_minus_PDE_cplx
   with k3 = 9e-12 litre second^-1
146. Shc_star__dot_Sos_dot_Grb2_slash_Sos_dot_Ras_GEF_1: Ras_slash_GDP_minus_Ras [geometry] + Shc_star__dot_Sos_dot_Grb2 [geometry] <=> Shc_star__dot_Sos_dot_Grb2_slash_Sos_dot_Ras_GEF_slash_Sos_dot_Ras_GEF_cplx [geometry]
   rate = k1 * Ras_slash_GDP_minus_Ras * Shc_star__dot_Sos_dot_Grb2 - k2 * Shc_star__dot_Sos_dot_Grb2_slash_Sos_dot_Ras_GEF_slash_Sos_dot_Ras_GEF_cplx
   with k1 = 1.98e-13 litre^2 10^-6 mole^-1 second^-1, k2 = 8e-14 litre second^-1
147. Shc_star__dot_Sos_dot_Grb2_slash_Sos_dot_Ras_GEF_2: Shc_star__dot_Sos_dot_Grb2_slash_Sos_dot_Ras_GEF_slash_Sos_dot_Ras_GEF_cplx [geometry] => Ras_slash_GTP_minus_Ras [geometry] + Shc_star__dot_Sos_dot_Grb2 [geometry]
   rate = k3 * Shc_star__dot_Sos_dot_Grb2_slash_Sos_dot_Ras_GEF_slash_Sos_dot_Ras_GEF_cplx
   with k3 = 2e-14 litre second^-1
148. EGFR_slash_L_dot_EGFR_slash_phosph_PLC_g_1: PLC_g_slash_Ca_dot_PLC_g [geometry] + EGFR_slash_L_dot_EGFR [geometry] <=> EGFR_slash_L_dot_EGFR_slash_phosph_PLC_g_slash_phosph_PLC_g_cplx [geometry]
   rate = k1 * PLC_g_slash_Ca_dot_PLC_g * EGFR_slash_L_dot_EGFR - k2 * EGFR_slash_L_dot_EGFR_slash_phosph_PLC_g_slash_phosph_PLC_g_cplx
   with k1 = 3e-12 litre^2 10^-6 mole^-1 second^-1, k2 = 8e-13 litre second^-1
   Hsu et al JBC 266:1 603-608 1991 Km = 385 +- 100 uM, Vm = 5.1 +-1 pmol/min/ug for PLC-771. Other sites have similar range, but are not stim as much by EGF. k1 = 2.8e-2/385/6e5 = 1.2e-10. Phenomenally slow. But Sherrill and Kyte say turnover # for angiotensin II is 5/min for cell extt, and 2/min for placental. Also see Okada et al for Shc rates which are much faster.
149. EGFR_slash_L_dot_EGFR_slash_phosph_PLC_g_2: EGFR_slash_L_dot_EGFR_slash_phosph_PLC_g_slash_phosph_PLC_g_cplx [geometry] => PLC_g_slash_Ca_dot_PLC_g_star_ [geometry] + EGFR_slash_L_dot_EGFR [geometry]
   rate = k3 * EGFR_slash_L_dot_EGFR_slash_phosph_PLC_g_slash_phosph_PLC_g_cplx
   with k3 = 2e-13 litre second^-1
150. EGFR_slash_L_dot_EGFR_slash_phosph_Shc_1: EGFR_slash_SHC [geometry] + EGFR_slash_L_dot_EGFR [geometry] <=> EGFR_slash_L_dot_EGFR_slash_phosph_Shc_slash_phosph_Shc_cplx [geometry]
   rate = k1 * EGFR_slash_SHC * EGFR_slash_L_dot_EGFR - k2 * EGFR_slash_L_dot_EGFR_slash_phosph_Shc_slash_phosph_Shc_cplx
   with k1 = 1.2e-12 litre^2 10^-6 mole^-1 second^-1, k2 = 8e-13 litre second^-1
   Rates from Okada et al JBC 270:35 pp 20737 1995 Km = 0.70 to 0.85 uM, Vmax = 4.4 to 5.0 pmol/min. Unfortunately the amount of enzyme is not known, the prep is only partially purified. Time course of phosph is max within 30 sec, falls back within 20 min. Ref: Sasaoka et al JBC 269:51 32621 1994. Use k3 = 0.1 based on this tau.
151. EGFR_slash_L_dot_EGFR_slash_phosph_Shc_2: EGFR_slash_L_dot_EGFR_slash_phosph_Shc_slash_phosph_Shc_cplx [geometry] => EGFR_slash_SHC_star_ [geometry] + EGFR_slash_L_dot_EGFR [geometry]
   rate = k3 * EGFR_slash_L_dot_EGFR_slash_phosph_Shc_slash_phosph_Shc_cplx
   with k3 = 2e-13 litre second^-1
152. PLC_g_slash_Ca_dot_PLC_g_slash_PIP2_hydrolysis: PIP2 [geometry] => DAG [geometry] + IP3 [geometry]
   modifier: PLC_g_slash_Ca_dot_PLC_g [geometry] (raises the rate)
   rate = kcat * PLC_g_slash_Ca_dot_PLC_g * PIP2 / (Km + PIP2)
   with kcat = 1.4e-11 litre second^-1, Km = 97.2222 litre^-1 10^-6 mole
   Mainly Homma et al JBC 263:14 1988 pp 6592, but these parms are the Ca-stimulated form. It is not clear whether the enzyme is activated by tyrosine phosphorylation at this point or not. Wahl et al JBC 267:15 10447-10456 1992 say that the Ca_stim and phosph form has 7X higher affinity for substrate than control. This is close to Wahl\'s figure 7, which I am using as reference.
153. PLC_g_slash_Ca_dot_PLC_g_star__slash_PIP2_hydrolysis: PIP2 [geometry] => DAG [geometry] + IP3 [geometry]
   modifier: PLC_g_slash_Ca_dot_PLC_g_star_ [geometry] (raises the rate)
   rate = kcat * PLC_g_slash_Ca_dot_PLC_g_star_ * PIP2 / (Km + PIP2)
   with kcat = 5.7e-11 litre second^-1, Km = 19.7917 litre^-1 10^-6 mole
   Mainly Homma et al JBC 263:14 1988 pp 6592, but these parms are the Ca-stimulated form. It is not clear whether the enzyme is activated by tyrosine phosphorylation at this point or not. Wahl et al JBC 267:15 10447-10456 1992 say that this has 7X higher affinity for substrate than control.
154. CaMKII_slash_tot_CaM_CaMKII_slash_CaM_act_305_1: CaMKII_slash_CaMKII_minus_thr286 [geometry] + CaMKII_slash_tot_CaM_CaMKII [geometry] <=> CaMKII_slash_tot_CaM_CaMKII_slash_CaM_act_305_slash_CaM_act_305_cplx [geometry]
   rate = k1 * CaMKII_slash_CaMKII_minus_thr286 * CaMKII_slash_tot_CaM_CaMKII - k2 * CaMKII_slash_tot_CaM_CaMKII_slash_CaM_act_305_slash_CaM_act_305_cplx
   with k1 = 2.64084e-13 litre^2 10^-6 mole^-1 second^-1, k2 = 2.4e-11 litre second^-1
   Rates from autocamtide phosphorylation, from Hanson and Schulman JBC 267:24 17216-17224 1992. Jan 1 1998: Speed up 12x to match fig 5.
155. CaMKII_slash_tot_CaM_CaMKII_slash_CaM_act_305_2: CaMKII_slash_tot_CaM_CaMKII_slash_CaM_act_305_slash_CaM_act_305_cplx [geometry] => CaMKII_slash_CaMKII_star__star__star_ [geometry] + CaMKII_slash_tot_CaM_CaMKII [geometry]
   rate = k3 * CaMKII_slash_tot_CaM_CaMKII_slash_CaM_act_305_slash_CaM_act_305_cplx
   with k3 = 6e-12 litre second^-1
156. CaMKII_slash_tot_CaM_CaMKII_slash_CaM_act_286_1: CaMKII_slash_CaMKII_minus_CaM [geometry] + CaMKII_slash_tot_CaM_CaMKII [geometry] <=> CaMKII_slash_tot_CaM_CaMKII_slash_CaM_act_286_slash_CaM_act_286_cplx [geometry]
   rate = k1 * CaMKII_slash_CaMKII_minus_CaM * CaMKII_slash_tot_CaM_CaMKII - k2 * CaMKII_slash_tot_CaM_CaMKII_slash_CaM_act_286_slash_CaM_act_286_cplx
   with k1 = 2.20068e-14 litre^2 10^-6 mole^-1 second^-1, k2 = 2e-12 litre second^-1
157. CaMKII_slash_tot_CaM_CaMKII_slash_CaM_act_286_2: CaMKII_slash_tot_CaM_CaMKII_slash_CaM_act_286_slash_CaM_act_286_cplx [geometry] => CaMKII_slash_CaMKII_minus_thr286_star__minus_CaM [geometry] + CaMKII_slash_tot_CaM_CaMKII [geometry]
   rate = k3 * CaMKII_slash_tot_CaM_CaMKII_slash_CaM_act_286_slash_CaM_act_286_cplx
   with k3 = 5e-13 litre second^-1
158. CaMKII_slash_tot_autonomous_CaMKII_slash_auton_305_1: CaMKII_slash_CaMKII_minus_thr286 [geometry] + CaMKII_slash_tot_autonomous_CaMKII [geometry] <=> CaMKII_slash_tot_autonomous_CaMKII_slash_auton_305_slash_auton_305_cplx [geometry]
   rate = k1 * CaMKII_slash_CaMKII_minus_thr286 * CaMKII_slash_tot_autonomous_CaMKII - k2 * CaMKII_slash_tot_autonomous_CaMKII_slash_auton_305_slash_auton_305_cplx
   with k1 = 1.71426e-13 litre^2 10^-6 mole^-1 second^-1, k2 = 2.4e-11 litre second^-1
   See Hanson and Schulman again, for afterburst rates of phosph.
159. CaMKII_slash_tot_autonomous_CaMKII_slash_auton_305_2: CaMKII_slash_tot_autonomous_CaMKII_slash_auton_305_slash_auton_305_cplx [geometry] => CaMKII_slash_CaMKII_star__star__star_ [geometry] + CaMKII_slash_tot_autonomous_CaMKII [geometry]
   rate = k3 * CaMKII_slash_tot_autonomous_CaMKII_slash_auton_305_slash_auton_305_cplx
   with k3 = 6e-12 litre second^-1
160. CaMKII_slash_tot_autonomous_CaMKII_slash_auton_286_1: CaMKII_slash_CaMKII_minus_CaM [geometry] + CaMKII_slash_tot_autonomous_CaMKII [geometry] <=> CaMKII_slash_tot_autonomous_CaMKII_slash_auton_286_slash_auton_286_cplx [geometry]
   rate = k1 * CaMKII_slash_CaMKII_minus_CaM * CaMKII_slash_tot_autonomous_CaMKII - k2 * CaMKII_slash_tot_autonomous_CaMKII_slash_auton_286_slash_auton_286_cplx
   with k1 = 1.4286e-14 litre^2 10^-6 mole^-1 second^-1, k2 = 2e-12 litre second^-1
161. CaMKII_slash_tot_autonomous_CaMKII_slash_auton_286_2: CaMKII_slash_tot_autonomous_CaMKII_slash_auton_286_slash_auton_286_cplx [geometry] => CaMKII_slash_CaMKII_minus_thr286_star__minus_CaM [geometry] + CaMKII_slash_tot_autonomous_CaMKII [geometry]
   rate = k3 * CaMKII_slash_tot_autonomous_CaMKII_slash_auton_286_slash_auton_286_cplx
   with k3 = 5e-13 litre second^-1
162. PP1_minus_active_slash_Deph_minus_thr286_1: CaMKII_slash_CaMKII_minus_thr286_star__minus_CaM [geometry] + PP1_minus_active [geometry] <=> PP1_minus_active_slash_Deph_minus_thr286_slash_Deph_minus_thr286_cplx [geometry]
   rate = k1 * CaMKII_slash_CaMKII_minus_thr286_star__minus_CaM * PP1_minus_active - k2 * PP1_minus_active_slash_Deph_minus_thr286_slash_Deph_minus_thr286_cplx
   with k1 = 3.432e-13 litre^2 10^-6 mole^-1 second^-1, k2 = 1.4e-12 litre second^-1
   The rates are from Stralfors et al Eur J Biochem 149 295-303 giving Vmax = 5.7 umol/min giving k3 = 3.5/sec and k2 = 14. Foulkes et al Eur J Biochem 132 309-313 1983 give Km = 5.1 uM so k1 becomes 5.72e-6 Simonelli 1984 (Grad Thesis, CUNY) showed that other substrates are about 1/10 rate of phosphorylase a, so we reduce k1,k2,k3 by 10 to 5.72e-7, 1.4, 0.35
163. PP1_minus_active_slash_Deph_minus_thr286_2: PP1_minus_active_slash_Deph_minus_thr286_slash_Deph_minus_thr286_cplx [geometry] => CaMKII_slash_CaMKII_minus_CaM [geometry] + PP1_minus_active [geometry]
   rate = k3 * PP1_minus_active_slash_Deph_minus_thr286_slash_Deph_minus_thr286_cplx
   with k3 = 3.5e-13 litre second^-1
164. PP1_minus_active_slash_Deph_minus_thr305_1: CaMKII_slash_CaMKII_star__star__star_ [geometry] + PP1_minus_active [geometry] <=> PP1_minus_active_slash_Deph_minus_thr305_slash_Deph_minus_thr305_cplx [geometry]
   rate = k1 * CaMKII_slash_CaMKII_star__star__star_ * PP1_minus_active - k2 * PP1_minus_active_slash_Deph_minus_thr305_slash_Deph_minus_thr305_cplx
   with k1 = 3.432e-13 litre^2 10^-6 mole^-1 second^-1, k2 = 1.4e-12 litre second^-1
165. PP1_minus_active_slash_Deph_minus_thr305_2: PP1_minus_active_slash_Deph_minus_thr305_slash_Deph_minus_thr305_cplx [geometry] => CaMKII_slash_CaMKII_minus_thr286 [geometry] + PP1_minus_active [geometry]
   rate = k3 * PP1_minus_active_slash_Deph_minus_thr305_slash_Deph_minus_thr305_cplx
   with k3 = 3.5e-13 litre second^-1
166. PP1_minus_active_slash_Deph_minus_thr306_1: CaMKII_slash_CaMK_minus_thr306 [geometry] + PP1_minus_active [geometry] <=> PP1_minus_active_slash_Deph_minus_thr306_slash_Deph_minus_thr306_cplx [geometry]
   rate = k1 * CaMKII_slash_CaMK_minus_thr306 * PP1_minus_active - k2 * PP1_minus_active_slash_Deph_minus_thr306_slash_Deph_minus_thr306_cplx
   with k1 = 3.432e-13 litre^2 10^-6 mole^-1 second^-1, k2 = 1.4e-12 litre second^-1
   See Cohen et al
167. PP1_minus_active_slash_Deph_minus_thr306_2: PP1_minus_active_slash_Deph_minus_thr306_slash_Deph_minus_thr306_cplx [geometry] => CaMKII_slash_CaMKII [geometry] + PP1_minus_active [geometry]
   rate = k3 * PP1_minus_active_slash_Deph_minus_thr306_slash_Deph_minus_thr306_cplx
   with k3 = 3.5e-13 litre second^-1
168. PP1_minus_active_slash_Deph_minus_thr286c_1: CaMKII_slash_CaMKII_star__star__star_ [geometry] + PP1_minus_active [geometry] <=> PP1_minus_active_slash_Deph_minus_thr286c_slash_Deph_minus_thr286c_cplx [geometry]
   rate = k1 * CaMKII_slash_CaMKII_star__star__star_ * PP1_minus_active - k2 * PP1_minus_active_slash_Deph_minus_thr286c_slash_Deph_minus_thr286c_cplx
   with k1 = 3.432e-13 litre^2 10^-6 mole^-1 second^-1, k2 = 1.4e-12 litre second^-1
169. PP1_minus_active_slash_Deph_minus_thr286c_2: PP1_minus_active_slash_Deph_minus_thr286c_slash_Deph_minus_thr286c_cplx [geometry] => CaMKII_slash_CaMK_minus_thr306 [geometry] + PP1_minus_active [geometry]
   rate = k3 * PP1_minus_active_slash_Deph_minus_thr286c_slash_Deph_minus_thr286c_cplx
   with k3 = 3.5e-13 litre second^-1
170. PP1_minus_active_slash_Deph_thr286b_1: CaMKII_slash_CaMKII_minus_thr286 [geometry] + PP1_minus_active [geometry] <=> PP1_minus_active_slash_Deph_thr286b_slash_Deph_thr286b_cplx [geometry]
   rate = k1 * CaMKII_slash_CaMKII_minus_thr286 * PP1_minus_active - k2 * PP1_minus_active_slash_Deph_thr286b_slash_Deph_thr286b_cplx
   with k1 = 3.432e-13 litre^2 10^-6 mole^-1 second^-1, k2 = 1.4e-12 litre second^-1
171. PP1_minus_active_slash_Deph_thr286b_2: PP1_minus_active_slash_Deph_thr286b_slash_Deph_thr286b_cplx [geometry] => CaMKII_slash_CaMKII [geometry] + PP1_minus_active [geometry]
   rate = k3 * PP1_minus_active_slash_Deph_thr286b_slash_Deph_thr286b_cplx
   with k3 = 3.5e-13 litre second^-1
172. CaM_po_Ca_pc_n_minus_CaNAB_slash_dephosph_neurogranin_1: CaM_slash_neurogranin_star_ [geometry] + CaM_po_Ca_pc_n_minus_CaNAB [geometry] <=> CaM_po_Ca_pc_n_minus_CaNAB_slash_dephosph_neurogranin_slash_dephosph_neurogranin_cplx [geometry]
   rate = k1 * CaM_slash_neurogranin_star_ * CaM_po_Ca_pc_n_minus_CaNAB - k2 * CaM_po_Ca_pc_n_minus_CaNAB_slash_dephosph_neurogranin_slash_dephosph_neurogranin_cplx
   with k1 = 3.336e-13 litre^2 10^-6 mole^-1 second^-1, k2 = 2.67e-12 litre second^-1
   From Seki et al ABB 316(2):673-679
173. CaM_po_Ca_pc_n_minus_CaNAB_slash_dephosph_neurogranin_2: CaM_po_Ca_pc_n_minus_CaNAB_slash_dephosph_neurogranin_slash_dephosph_neurogranin_cplx [geometry] => CaM_slash_neurogranin [geometry] + CaM_po_Ca_pc_n_minus_CaNAB [geometry]
   rate = k3 * CaM_po_Ca_pc_n_minus_CaNAB_slash_dephosph_neurogranin_slash_dephosph_neurogranin_cplx
   with k3 = 6.7e-13 litre second^-1
174. CaM_po_Ca_pc_n_minus_CaNAB_slash_dephosph_inhib1_1: PP1_slash_I1_star_ [geometry] + CaM_po_Ca_pc_n_minus_CaNAB [geometry] <=> CaM_po_Ca_pc_n_minus_CaNAB_slash_dephosph_inhib1_slash_dephosph_inhib1_cplx [geometry]
   rate = k1 * PP1_slash_I1_star_ * CaM_po_Ca_pc_n_minus_CaNAB - k2 * CaM_po_Ca_pc_n_minus_CaNAB_slash_dephosph_inhib1_slash_dephosph_inhib1_cplx
   with k1 = 3.42e-13 litre^2 10^-6 mole^-1 second^-1, k2 = 1.36e-12 litre second^-1
175. CaM_po_Ca_pc_n_minus_CaNAB_slash_dephosph_inhib1_2: CaM_po_Ca_pc_n_minus_CaNAB_slash_dephosph_inhib1_slash_dephosph_inhib1_cplx [geometry] => PP1_slash_I1 [geometry] + CaM_po_Ca_pc_n_minus_CaNAB [geometry]
   rate = k3 * CaM_po_Ca_pc_n_minus_CaNAB_slash_dephosph_inhib1_slash_dephosph_inhib1_cplx
   with k3 = 3.4e-13 litre second^-1
176. CaM_po_Ca_pc_n_minus_CaNAB_slash_dephosph_minus_PP1_minus_I_star__1: PP1_slash_PP1_minus_I1_star_ [geometry] + CaM_po_Ca_pc_n_minus_CaNAB [geometry] <=> CaM_po_Ca_pc_n_minus_CaNAB_slash_dephosph_minus_PP1_minus_I_star__slash_dephosph_minus_PP1_minus_I_star__cplx [geometry]
   rate = k1 * PP1_slash_PP1_minus_I1_star_ * CaM_po_Ca_pc_n_minus_CaNAB - k2 * CaM_po_Ca_pc_n_minus_CaNAB_slash_dephosph_minus_PP1_minus_I_star__slash_dephosph_minus_PP1_minus_I_star__cplx
   with k1 = 3.42e-13 litre^2 10^-6 mole^-1 second^-1, k2 = 1.36e-12 litre second^-1
177. CaM_po_Ca_pc_n_minus_CaNAB_slash_dephosph_minus_PP1_minus_I_star__2: CaM_po_Ca_pc_n_minus_CaNAB_slash_dephosph_minus_PP1_minus_I_star__slash_dephosph_minus_PP1_minus_I_star__cplx [geometry] => PP1_slash_PP1_minus_I1 [geometry] + CaM_po_Ca_pc_n_minus_CaNAB [geometry]
   rate = k3 * CaM_po_Ca_pc_n_minus_CaNAB_slash_dephosph_minus_PP1_minus_I_star__slash_dephosph_minus_PP1_minus_I_star__cplx
   with k3 = 3.4e-13 litre second^-1
178. PP2A_slash_PP2A_minus_dephosph_minus_I1_1: PP1_slash_I1_star_ [geometry] + PP2A [geometry] <=> PP2A_slash_PP2A_minus_dephosph_minus_I1_slash_PP2A_minus_dephosph_minus_I1_cplx [geometry]
   rate = k1 * PP1_slash_I1_star_ * PP2A - k2 * PP2A_slash_PP2A_minus_dephosph_minus_I1_slash_PP2A_minus_dephosph_minus_I1_cplx
   with k1 = 3.96e-12 litre^2 10^-6 mole^-1 second^-1, k2 = 2.5e-11 litre second^-1
   PP2A does most of the dephosph of I1 at basal Ca levels. See the review by Cohen in Ann Rev Biochem 1989. For now, lets halve Km. k1 was 3.3e-6, now 6.6e-6
179. PP2A_slash_PP2A_minus_dephosph_minus_I1_2: PP2A_slash_PP2A_minus_dephosph_minus_I1_slash_PP2A_minus_dephosph_minus_I1_cplx [geometry] => PP1_slash_I1 [geometry] + PP2A [geometry]
   rate = k3 * PP2A_slash_PP2A_minus_dephosph_minus_I1_slash_PP2A_minus_dephosph_minus_I1_cplx
   with k3 = 6e-12 litre second^-1
180. PP2A_slash_PP2A_minus_dephosph_minus_PP1_minus_I_star__1: PP1_slash_PP1_minus_I1_star_ [geometry] + PP2A [geometry] <=> PP2A_slash_PP2A_minus_dephosph_minus_PP1_minus_I_star__slash_PP2A_minus_dephosph_minus_PP1_minus_I_star__cplx [geometry]
   rate = k1 * PP1_slash_PP1_minus_I1_star_ * PP2A - k2 * PP2A_slash_PP2A_minus_dephosph_minus_PP1_minus_I_star__slash_PP2A_minus_dephosph_minus_PP1_minus_I_star__cplx
   with k1 = 3.96e-12 litre^2 10^-6 mole^-1 second^-1, k2 = 2.5e-11 litre second^-1
   k1 changed from 3.3e-6 to 6.6e-6
181. PP2A_slash_PP2A_minus_dephosph_minus_PP1_minus_I_star__2: PP2A_slash_PP2A_minus_dephosph_minus_PP1_minus_I_star__slash_PP2A_minus_dephosph_minus_PP1_minus_I_star__cplx [geometry] => PP1_slash_PP1_minus_I1 [geometry] + PP2A [geometry]
   rate = k3 * PP2A_slash_PP2A_minus_dephosph_minus_PP1_minus_I_star__slash_PP2A_minus_dephosph_minus_PP1_minus_I_star__cplx
   with k3 = 6e-12 litre second^-1
182. CaNAB_minus_Ca4_slash_dephosph_inhib1_noCaM_1: PP1_slash_I1_star_ [geometry] + CaNAB_minus_Ca4 [geometry] <=> CaNAB_minus_Ca4_slash_dephosph_inhib1_noCaM_slash_dephosph_inhib1_noCaM_cplx [geometry]
   rate = k1 * PP1_slash_I1_star_ * CaNAB_minus_Ca4 - k2 * CaNAB_minus_Ca4_slash_dephosph_inhib1_noCaM_slash_dephosph_inhib1_noCaM_cplx
   with k1 = 3.42e-14 litre^2 10^-6 mole^-1 second^-1, k2 = 1.36e-13 litre second^-1
   The rates here are so slow I do not know if we should even bother with this enz reacn. These numbers are from Liu and Storm. Other refs suggest that the Km stays the same but the Vmax goes to 10% of the CaM stim levels. Prev: k1=2.2e-9, k2 = 0.0052, k3 = 0.0013 New : k1=5.7e-8, k2=.136, k3=.034
183. CaNAB_minus_Ca4_slash_dephosph_inhib1_noCaM_2: CaNAB_minus_Ca4_slash_dephosph_inhib1_noCaM_slash_dephosph_inhib1_noCaM_cplx [geometry] => PP1_slash_I1 [geometry] + CaNAB_minus_Ca4 [geometry]
   rate = k3 * CaNAB_minus_Ca4_slash_dephosph_inhib1_noCaM_slash_dephosph_inhib1_noCaM_cplx
   with k3 = 3.4e-14 litre second^-1
184. AC_slash_AC1_minus_CaM_slash_kenz: AC_slash_ATP [geometry] => cAMP [geometry]
   modifier: AC_slash_AC1_minus_CaM [geometry] (raises the rate)
   rate = kcat * AC_slash_AC1_minus_CaM * AC_slash_ATP / (Km + AC_slash_ATP)
   with kcat = 1.8e-11 litre second^-1, Km = 20 litre^-1 10^-6 mole
185. AC_slash_AC2_star__slash_kenz: AC_slash_ATP [geometry] => cAMP [geometry]
   modifier: AC_slash_AC2_star_ [geometry] (raises the rate)
   rate = kcat * AC_slash_AC2_star_ * AC_slash_ATP / (Km + AC_slash_ATP)
   with kcat = 7e-12 litre second^-1, Km = 20.1149 litre^-1 10^-6 mole
   Reduced Km to match expt data for basal activation of AC2 by PKC. Now k1 = 2.9e-6, k2 = 72, k3 = 18
186. AC_slash_AC2_minus_Gs_slash_kenz: AC_slash_ATP [geometry] => cAMP [geometry]
   modifier: AC_slash_AC2_minus_Gs [geometry] (raises the rate)
   rate = kcat * AC_slash_AC2_minus_Gs * AC_slash_ATP / (Km + AC_slash_ATP)
   with kcat = 1.8e-11 litre second^-1, Km = 20 litre^-1 10^-6 mole
187. AC_slash_AC1_minus_Gs_slash_kenz: AC_slash_ATP [geometry] => cAMP [geometry]
   modifier: AC_slash_AC1_minus_Gs [geometry] (raises the rate)
   rate = kcat * AC_slash_AC1_minus_Gs * AC_slash_ATP / (Km + AC_slash_ATP)
   with kcat = 1.8e-11 litre second^-1, Km = 20 litre^-1 10^-6 mole
188. AC_slash_AC2_star__minus_Gs_slash_kenz: AC_slash_ATP [geometry] => cAMP [geometry]
   modifier: AC_slash_AC2_star__minus_Gs [geometry] (raises the rate)
   rate = kcat * AC_slash_AC2_star__minus_Gs * AC_slash_ATP / (Km + AC_slash_ATP)
   with kcat = 5.4e-11 litre second^-1, Km = 60 litre^-1 10^-6 mole
189. AC_slash_cAMP_minus_PDE_slash_PDE_1: cAMP [geometry] + AC_slash_cAMP_minus_PDE [geometry] <=> AC_slash_cAMP_minus_PDE_slash_PDE_slash_PDE_cplx [geometry]
   rate = k1 * cAMP * AC_slash_cAMP_minus_PDE - k2 * AC_slash_cAMP_minus_PDE_slash_PDE_slash_PDE_cplx
   with k1 = 2.52e-12 litre^2 10^-6 mole^-1 second^-1, k2 = 4e-11 litre second^-1
   Best rates are from Conti et al Biochem 34 7979-7987 1995. Though these are for the Sertoli cell form, it looks like they carry nicely into alternatively spliced brain form. See Sette et al JBC 269:28 18271-18274 Km ~2 uM, Vmax est ~ 10 umol/min/mg for pure form. Brain protein is 93 kD but this was 67. So k3 ~10, k2 ~40, k1 ~4.2e-6
190. AC_slash_cAMP_minus_PDE_slash_PDE_2: AC_slash_cAMP_minus_PDE_slash_PDE_slash_PDE_cplx [geometry] => AC_slash_AMP [geometry_sbo_1_sbc_] + AC_slash_cAMP_minus_PDE [geometry]
   rate = k3 * AC_slash_cAMP_minus_PDE_slash_PDE_slash_PDE_cplx
   with k3 = 1e-11 litre second^-1
191. AC_slash_cAMP_minus_PDE_star__slash_PDE_star__1: cAMP [geometry] + AC_slash_cAMP_minus_PDE_star_ [geometry] <=> AC_slash_cAMP_minus_PDE_star__slash_PDE_star__slash_PDE_star__cplx [geometry]
   rate = k1 * cAMP * AC_slash_cAMP_minus_PDE_star_ - k2 * AC_slash_cAMP_minus_PDE_star__slash_PDE_star__slash_PDE_star__cplx
   with k1 = 5.04e-12 litre^2 10^-6 mole^-1 second^-1, k2 = 8e-11 litre second^-1
   This form has about twice the activity of the unphosphorylated form. See Sette et al JBC 269:28 18271-18274 1994. We\'ll ignore cGMP effects for now.
192. AC_slash_cAMP_minus_PDE_star__slash_PDE_star__2: AC_slash_cAMP_minus_PDE_star__slash_PDE_star__slash_PDE_star__cplx [geometry] => AC_slash_AMP [geometry_sbo_1_sbc_] + AC_slash_cAMP_minus_PDE_star_ [geometry]
   rate = k3 * AC_slash_cAMP_minus_PDE_star__slash_PDE_star__slash_PDE_star__cplx
   with k3 = 2e-11 litre second^-1
193. AC_slash_PDE1_slash_PDE1_1: cAMP [geometry] + AC_slash_PDE1 [geometry] <=> AC_slash_PDE1_slash_PDE1_slash_PDE1_cplx [geometry]
   rate = k1 * cAMP * AC_slash_PDE1 - k2 * AC_slash_PDE1_slash_PDE1_slash_PDE1_cplx
   with k1 = 2.1e-13 litre^2 10^-6 mole^-1 second^-1, k2 = 6.67e-12 litre second^-1
   Rate is 1/6 of the CaM stim form. We\'ll just reduce all lf k1, k2, k3 so that the Vmax goes down 1/6.
194. AC_slash_PDE1_slash_PDE1_2: AC_slash_PDE1_slash_PDE1_slash_PDE1_cplx [geometry] => AC_slash_AMP [geometry_sbo_1_sbc_] + AC_slash_PDE1 [geometry]
   rate = k3 * AC_slash_PDE1_slash_PDE1_slash_PDE1_cplx
   with k3 = 1.667e-12 litre second^-1
195. AC_slash_CaM_dot_PDE1_slash_CaM_dot_PDE1_1: cAMP [geometry] + AC_slash_CaM_dot_PDE1 [geometry] <=> AC_slash_CaM_dot_PDE1_slash_CaM_dot_PDE1_slash_CaM_dot_PDE1_cplx [geometry]
   rate = k1 * cAMP * AC_slash_CaM_dot_PDE1 - k2 * AC_slash_CaM_dot_PDE1_slash_CaM_dot_PDE1_slash_CaM_dot_PDE1_cplx
   with k1 = 1.26e-12 litre^2 10^-6 mole^-1 second^-1, k2 = 4e-11 litre second^-1
   Max activity ~10umol/min/mg in presence of lots of CaM. Affinity is low, 40 uM. k3 = 10, k2 = 40, k1 = (50/40) / 6e5.
196. AC_slash_CaM_dot_PDE1_slash_CaM_dot_PDE1_2: AC_slash_CaM_dot_PDE1_slash_CaM_dot_PDE1_slash_CaM_dot_PDE1_cplx [geometry] => AC_slash_AMP [geometry_sbo_1_sbc_] + AC_slash_CaM_dot_PDE1 [geometry]
   rate = k3 * AC_slash_CaM_dot_PDE1_slash_CaM_dot_PDE1_slash_CaM_dot_PDE1_cplx
   with k3 = 1e-11 litre second^-1

Rules and equations
- PKC_minus_active = PKC_slash_PKC_minus_DAG_minus_AA_star_ + PKC_slash_PKC_minus_Ca_minus_memb_star_ + PKC_slash_PKC_minus_Ca_minus_AA_star_ + PKC_slash_PKC_minus_DAG_minus_memb_star_ + PKC_slash_PKC_minus_basal_star_ + PKC_slash_PKC_minus_AA_star_
- CaMKII_slash_tot_CaM_CaMKII = CaMKII_slash_CaMKII_minus_CaM + CaMKII_slash_CaMKII_minus_thr286_star__minus_CaM
- CaMKII_slash_tot_autonomous_CaMKII = CaMKII_slash_CaMKII_minus_thr286 + CaMKII_slash_CaMKII_star__star__star_
- CaM_po_Ca_pc_n_minus_CaNAB = PP2B_slash_CaMCa4_minus_CaNAB + PP2B_slash_CaMCa3_minus_CaNAB + PP2B_slash_CaMCa2_minus_CANAB